p38 cascade ( Toll-like receptor signaling pathway (p38 cascade) )

Organism: Homo sapiens
Source: INOH (Pathway Commons 12) MI0028016

Evidence (PubMed): 14665666, 12620219

Steps in order:

1. Phosphorylation
Inputs: MKK6
Outputs: MKK6_p {phosphorylated at 211, phosphorylated at 207}
Location: cytosol
Catalyst: TAK1_p_act {phosphorylated}
Where:
  MKK6: any of MAP2K6
  MKK6_p: any of MAP2K6
  TAK1_p_act: family of Homo sapiens MAP3K7; Caenorhabditis elegans mom-4
Evidence (PubMed): 11460167, 12217523, 12620219, 14665666
Followed by: step 2

2. Phosphorylation
Inputs: p38
Outputs: p38_p {phosphorylated}
Location: cytosol
Catalyst: MKK6_p {phosphorylated at 211, phosphorylated at 207}
Where:
  p38: any of MAPK14, MAPK13, MAPK12, MAPK11
  p38_p: any of MAPK14, MAPK13, MAPK12, MAPK11
Evidence (PubMed): 11274345, 11460167, 14665666, 12620219
Followed by: step 3

3. Translocation
Inputs: p38_p {phosphorylated} [cytosol]
Outputs: p38_p {phosphorylated} [nucleus]
Regulated by: nuclear pore complex [nuclear membrane]
Evidence (PubMed): 12620219, 14665666
Followed by: step 4

4. Phosphorylation
Inputs: ATF-2
Outputs: ATF-2_p {phosphorylated at 69, phosphorylated at 71}
Location: nucleus
Catalyst: p38_p {phosphorylated}
Where:
  ATF-2: any of ATF2
  ATF-2_p: any of ATF2
Evidence (PubMed): 11274345, 14665666

Members (7): ATF2, MAP2K6, MAP3K7, MAPK11, MAPK12, MAPK13, MAPK14
Caenorhabditis elegans genes: mom-4